Pathway figure: Molecular Mechanisms in Tumorigenesis of Hepatocellular Carcinoma and in Target Treatments—An Overview
Paper: Molecular Mechanisms in Tumorigenesis of Hepatocellular Carcinoma and in Target Treatments—An Overview. Raluca-Margit Szilveszter, et al. Biomolecules. 2024 Jun;14(6). PMC11201617, F1
Automatic matches of the figure's words to Homo sapiens gene names (unchecked): EGF, HGF, EGFR, ELK1

Caption: Signaling pathways activated by growth factors: the interaction of the growth factors with their specific receptors triggers the molecular cascade of PI3K/AKT/mTOR and RAS/RAF/MERK/ERK, which results in the transcription (arrow) of genes responsible for maintaining cell survival and stimulating cell proliferation, migration, and angiogenesis. TGF-β—transforming growth factor-β; EGF—epidermal growth factor; IGF I/II—insulin-like growth factor I/II; VEGF—vascular endothelial growth factor; FGF—fibroblast growth factor; HGF—hepatocyte growth factor; EGFR—epidermal growth factor receptor; IGFR I/II—insulin-like growth factor receptor I/II; VEGFR—vascular endothelial growth factor receptor; FGFR—fibroblast growth factor receptor; c-Met—mesenchymal–epithelial transition factor; SMAD—Sma gene and the Drosophila MAD (Mothers against decapentaplegic); PI3K—phosphoinositide 3-kinases; PIP2—phosphoinositide phosphatidylinositol 4,5-bisphosphate; PIP3—phosphatidylinositol-3,4,5-trisphosphate; AKT—serine/threonine-specific protein kinase (AKR mouse strain that develops spontaneous thymic lymphomas); mTOR—mammalian target of rapamycin; RAS—rat sarcoma virus; RAF—rapidly accelerated fibrosarcoma; MEK—mitogen-activated protein kinase; ERK—extracellular signal-regulated kinase; AP-1—activator protein-1; c-Jun—Jun proto-oncogene; c-FOS—a proto-oncogene that is the human homolog of the retroviral oncogene v-fos; Elk-1—ETS transcription factor ELK1
